Curated chemical-gene interactions, Comparative Toxicogenomics Database
Organism: Meleagris gallopavo

Interactions in context:
- GSTA1.2 protein results in increased metabolism of the compound (PMID 23613737)

Compound: 1-chloro-2,4-dinitrobenzene-glutathione conjugate (MeSH C042630)
